Organism: Homo sapiens
Source: Almen2009, functional category of intercellular communication
Parent category: ion channel

Members (3):
- KCNMB1, KCNMB3, KCNMB4

Category: calcium activated potassium b